A drug

[Properties]
  Formula: C29H34Cl2N6O3S2. C4H4O4
  Exact mass: 764.1620
  Mol weight: 765.73

[Efficacy]
  Antithrombocytopenia, Thrombopoietin receptor agonist

[Diseases]
  Thrombocytopenia

[Targets]
  MPL (TPOR, CD110)

[Pathways of the targets]
  Cytokine-cytokine receptor interaction (hsa04060)
  JAK-STAT signaling pathway (hsa04630)

[Metabolism]
  Enzyme: CYP3A4, CYP2C9

[Class]
  Metabolizing enzyme substrate
  DG01642  CYP2C9 substrate
  DG01633  CYP3A/CYP3A4 substrate
  DG02913  CYP3A4 substrate

This drug is Avatrombopag maleate (JAN/USAN).
KEGG drug D10307
Also called: Doptelet (TN)

[Classification]
  Anatomical Therapeutic Chemical (ATC) classification > B BLOOD AND BLOOD FORMING ORGANS > B02 ANTIHEMORRHAGICS > B02B VITAMIN K AND OTHER HEMOSTATICS > B02BX Other systemic hemostatics > B02BX08 Avatrombopag
  USP drug classification > Blood Products and Modifiers > Blood Products and Modifiers, Other > Avatrombopag
  Therapeutic category of drugs in Japan > 3  Agents affecting metabolism > 33  Blood and body fluid agents > 339  Miscellaneous > 3399  Others
  Drug groups > Metabolizing enzyme substrate > DG01642  CYP2C9 substrate > DG01976  Avatrombopag
  Drug groups > Metabolizing enzyme substrate > DG01633  CYP3A/CYP3A4 substrate > DG02913  CYP3A4 substrate > DG01976  Avatrombopag
  Target-based classification of drugs > Signaling molecules and receptors > Cytokine receptors > CSF and other factor receptors > MPL (TPOR, CD110)
  New drug approvals in the USA [br08319.html] > New molecular entities and new therapeutic biological products
  New drug approvals in Japan [br08318.html] > Drugs with new active ingredients
  New drug approvals in the USA, Europe and Japan [br08328.html] > Approval dates by FDA, EMA and PMDA
  Drug metabolizing enzymes and transporters [br08309.html] > Drug metabolizing enzymes
  Pharmacogenomic biomarkers [br08341.html] > Polymorphisms and mutations affecting drug response

[Comment]
  Therapeutic category: 3399
  ATC code: B02BX08
  Chemical structure group: DG01976
  Product (DG01976): D10307<JP/US>

[Cross-references]
  CAS: 677007-74-8
  PubChem: 163312338
